EPOP: pathway-derived functional interactions
Reactome functional interaction network. Organism: Homo sapiens.

- EPOP is acted on by [expression control] CTCF, RAD21.